TGFB signaling pathway
TGF-β Signaling in Progression of Oral Cancer. Yuanyuan Guo, et al. Int J Mol Sci. 2023 Jun;24(12). PMC10299206, F2

Overview of TGF-β signaling pathway. TGF-β signaling is transduced through 2 pathways: canonical (SMAD dependent) and noncanonical (SMAD independent). Signal transduction initiates by binding TGF-β to TβRII, which recruits and transphosphorylates TβRI. Either canonical or noncanonical signaling pathways can subsequently be activated by the TβRI–TβRII complex. After phosphorylation, TβRI becomes activated, then activates the canonical pathway through phosphorylation of R-SMADs (SMAD2 and SMAD3). R-SMADs form heteromeric complexes with Co-SMAD (SMAD4) and translocate to the nucleus, where they bind to site-specific recognition sequences (SBEs) and regulate the expression of TGF-β-signaling-pathway target genes. R-SMADs modulate the biogenesis of microRNA (miRNA) by promoting the processing of primary miRNA into precursor miRNA in the nucleus. mG, 5′ capping of messenger RNA (mRNA); AAAAA, 3′ polyadenylation of mRNA. In noncanonical pathways, TGF-β signaling activates SMAD-independent pathways such as the renin–angiotensin system (RAS)/ERK, PI3K/AKT, JNK and p38, NF-κB, and Rho. TGF-β signaling can be influenced by other pathways (e.g., RAS, Wnt, Hedgehog, interferon, TNF, Notch)

Text mining of the figure suggests these Homo sapiens genes: SMAD2, SMAD3, TRAF4, RHO, SMAD7, SMAD6, SMAD4, MTOR, JUN, DROSHA
